Thiobencarb: biotransformation pathway (enviPath, EAWAG-SOIL)

Mean recovery over the duration of the study was 92%. Alkaline extraction of the bound residue released >60% such that less than 9% of applied AR was left bound. Fractionation of the alkaline extract showed that approx. 6% of the extract was particulate (isolated as a pellet) 25-37% was organic soluble and 39-48% was aqueous soluble. All fractions contained <10% AR. 14CO2 was the major degradation product representing 42.6% applied radioactivity (AR), the majority being evolved in the first 200 days. Six metabolites and their maximum percentage of the applied dose are: thiobencarb sulfoxide (5.4%), 4-chlorobenzylmethyl sulfoxide (1.9%), 3-hydroxythiobencarb (1.3%), 4-chloromethylbenzyl sulfone (1.3%), 2-hydroxythiobencarb (0.8%), and 4-chlorobenzoic acid (0.6%). No volatile compounds were detected.